Pathway figure: SPRR3, a novel miR-338-3p target, regulates the malignant progression of clear cell renal cell carcinoma in vitro via the PI3K/Akt signaling pathway
Paper: SPRR3, a novel miR-338-3p target, regulates the malignant progression of clear cell renal cell carcinoma in vitro via the PI3K/Akt signaling pathway. Man Wu, et al. Exp Ther Med. 2022 May;23(5):317. PMC8943802, F6
Text mining of the figure suggests these Homo sapiens genes: SPRR3, PIK3CA, PIK3CB, PIK3CD, PIK3CG, PIK3R3, PIK3R4, PIK3R5, PIK3R6, PIK3R1, PIK3R2, AKT1, AKT2, AKT3

Caption: Schematic illustration of the regulatory mechanism of miR-338-3p/SPRR3 axis via the PI3K/Akt pathway in ccRCC cells. Figure created with BioRender.com. miR, microRNA; ccRCC, clear cell renal cell carcinoma; SPRR3, small proline-rich repeat protein 3.
